# The Fluorescent Barrel-Rosette M+/Cl- Channel (FBR-Ch) Family (TC 1.D.159)

Transporter Classification Database family. Class 1: Channels/Pores; subclass 1.D: Non-Ribosomally Synthesized Channels.

The Fluorescent Barrel-Rosette M+/Cl- Channel (FBR-Ch) Family A series of 2-hydroxy-N (1),N (3)-diarylisophthalamide-based fluorescent ion channel-forming compounds have been synthesized and studied (Malla et al. 2020). Ion transport studies into large unilamellar vesicles confirmed that the compound with two 3,5-bis(trifluoromethyl)phenyl arms is the most efficient transporter among the series, and it facilitated both M+ and Cl- transport. The compound formed supramolecular ion channels with a single-channel conductance of 100 +/- 2 pS, a diameter of 5.06 +/- 0.16 Å and a permeability ratio, P Cl-/P K+ of 8.29 +/- 1. Molecular dynamics simulations of the proposed M2.11 channel (i.e. 11 coaxial layers of a dimeric rosette) with K+ and Cl- in the preequilibrated POPC lipid bilayer with water molecules illustrated various aspects of channel formation and ion permeation. Cell viability assays with the designed compounds indicated that cell death is induced by them, following the order of their ion transport activity with both chloride and cations playing roles in cell death. The inherent fluorescence of the most active transporter was helpful for monitoring its permeation in cells by confocal microscopy. The apoptosis-inducing activity upon perturbation of intracellular ionic homeostasis was established by monitoring mitochondrial membrane depolarization, the generation of reactive oxygen species, cytochrome c release, activation of the caspase 9 pathway, and finally the uptake of the propidium iodide dye in the treated cells (Malla et al. 2020).